A lipid-related gene of Rattus norvegicus (LIPID MAPS Proteome Database).

Summary: may play a role in transport from the Golgi apparatus to secretory vesicles [RGD, Feb 2006]
KEGG pathways: Endocytosis
GO function: ARF guanyl-nucleotide exchange factor activity (IEA)
GO process: regulation of ARF protein signal transduction (IEA)
Domains: Pleckstrin homology domain; Pleckstrin homology-like domain; Sec7 domain; Sec7 domain, alpha orthogonal bundle

Together, these records describe Cyth3, cytohesin 3 (Rattus norvegicus).